Possible Homo sapiens genes, matched automatically to the figure's text: PLA2G4A, PLA2G7, COX4I2, PLA2G2A, COX8C, PLA2G2C, PLA2G3, PLA2G1B, COX7B, PLD4, COX8A, COX5A, COX7A2, COX7B2, COX11, PLA2G12A, LPA, PLA2G2E, PLA2G2D, PLA2G4D, PLA2G12B, PLA2G4C, COX15, COX4I1, COX6B2, PLA2G5, COX6A1, P2RX7, PLA2G10, COX5B, PLD6, PLA2G2F, COX17, COX7A1, PLD3, PLD1, PLA2G6, COX6B1, PLD2, PLD5, COX10, COX6A2

Caption: Proposed P2X7-LPA signaling axis promoting osteogenesis. Activation of P2X7 receptors on cells of the osteoblast lineage by endogenous ATP or exogenous BzATP leads to production of LPA through a pathway involving PLD and PLA2. In addition, activation of PLA2 leads to production of COX metabolites such as prostaglandins (PG). LPA and prostaglandins then bind to their receptors on the same or neighboring cells to induce expression of osteoblast genes such as osterix and osteocalcin. Up-regulation of these genes in turn induces osteogenesis by promoting differentiation and mineralization.
Paper: P2X7 receptors on osteoblasts couple to production of lysophosphatidic acid: a signaling axis promoting osteogenesis. Nattapon Panupinthu, et al. J Cell Biol. 2008 Jun 2;181(5):859-871. PMC2396816, F10
Pathway figure: Proposed P2X7-LPA signaling axis promoting osteogenesis
